MNXR175547: palmitoyl-coenzyme A dehydrogenase

Reaction: a reduced electron-transfer flavoprotein + a 2-enoyl-CoA = ACYL-COA + an oxidized electron-transfer flavoprotein
Not balanced or not checked.
EC numbers: 1.3.99.13 (Transferred entry: 1.3.8.8)

The same reaction in each source database:
- ModelSEED rxn20050 (palmitoyl-coenzyme A dehydrogenase; LONG-CHAIN-ACYL-COA-DEHYDROGENASE-RXN.c; long-chain acyl-coenzyme A dehydrogenase; long-chain-acyl-CoA dehydrogenase; long-chain-acyl-CoA:(acceptor) 2,3-oxidoreductase; long-chain-acyl-CoA:acceptor 2,3-oxidoreductase; palmitoyl-CoA dehydrogenase): ACYL-COA + ETF-Oxidized = D2-ENOYL-COA + ETF-Reduced
